Pathway figure: Proteomic response of methicillin-resistant S. aureus to a synergistic antibacterial drug combination: a novel erythromycin derivative and oxacillin
Paper: Proteomic response of methicillin-resistant S. aureus to a synergistic antibacterial drug combination: a novel erythromycin derivative and oxacillin. Xiaofen Liu, et al. Sci Rep. 2016;6:19841. PMC4726183, Figure 6
Text mining of the figure suggests these Homo sapiens genes: NBL1

Caption: narG: nitrate reductase alpha subunit; narH: respiratory nitrate reductase β subunit; nirB: assimilatory nitrite reductase (NAD(P)H) large subunit; NirKS: nitric oxide reductase; glnA: glutamine synthase; gltBD: glutamate synthase. The symbol of (↓) stands for down-regulated protein, and the number ahead is the fold change. nirKS and gltBD were not detected in our experiment.
